Curated chemical-gene interactions, Comparative Toxicogenomics Database (part 3 of 3)
Organism: Homo sapiens

- Fulvestrant inhibits the reaction [the compound results in increased expression of PTPRG mRNA] (PMID 16849584)
- the compound inhibits the reaction [Estrogens results in decreased expression of PWWP3B mRNA] (PMID 21233418)
- the compound inhibits the reaction [Estrogens results in decreased expression of RAB27B mRNA] (PMID 21233418)
- Estradiol inhibits the reaction [the compound results in increased expression of RAB30 mRNA] (PMID 16849584)
- Fulvestrant inhibits the reaction [the compound results in increased expression of RAB30 mRNA] (PMID 16849584)
- the compound inhibits the reaction [Estrogens results in increased expression of RAB31 mRNA] (PMID 21233418)
- RAD21 gene affects the susceptibility to the compound (PMID 21482774)
- RAF1 results in decreased susceptibility to the compound (PMID 21233418)
- the compound inhibits the reaction [Estrogens results in increased expression of RARA mRNA] (PMID 21233418)
- RARG gene affects the susceptibility to the compound (PMID 21482774)
- RBKS results in decreased susceptibility to the compound (PMID 21233418)
- the compound inhibits the reaction [Estrogens results in increased expression of RBM24 mRNA] (PMID 21233418)
- the compound inhibits the reaction [Estrogens results in increased expression of RCL1 mRNA] (PMID 21233418)
- the compound inhibits the reaction [Estrogens results in increased expression of RET mRNA] (PMID 21233418)
- the compound inhibits the reaction [Estrogens results in decreased expression of RHBDF1 mRNA] (PMID 21233418)
- the compound inhibits the reaction [Estrogens results in decreased expression of RHBDL2 mRNA] (PMID 21233418)
- the compound inhibits the reaction [Estrogens results in decreased expression of RHOT1 mRNA] (PMID 21233418)
- the compound inhibits the reaction [Estrogens results in decreased expression of RND1 mRNA] (PMID 21233418)
- the compound inhibits the reaction [Estrogens results in increased expression of RPP25 mRNA] (PMID 21233418)
- the compound inhibits the reaction [Estrogens results in decreased expression of RPS6KA6 mRNA] (PMID 21233418)
- RPS6KL1 results in decreased susceptibility to the compound (PMID 21233418)
- RRAS2 gene affects the susceptibility to the compound (PMID 21482774)
- the compound inhibits the reaction [Estrogens results in increased expression of RRS1 mRNA] (PMID 21233418)
- the compound inhibits the reaction [Estrogens results in decreased expression of RSPH10B mRNA] (PMID 21233418)
- the compound inhibits the reaction [Estrogens results in decreased expression of RXRA mRNA] (PMID 21233418)
- the compound inhibits the reaction [Estrogens results in decreased expression of SCHIP1 mRNA] (PMID 21233418)
- the compound inhibits the reaction [Estrogens results in decreased expression of SCYL3 mRNA] (PMID 21233418)
- the compound inhibits the reaction [Estrogens results in increased expression of SDF2L1 mRNA] (PMID 21233418)
- the compound inhibits the reaction [Estrogens results in decreased expression of SESN1 mRNA] (PMID 21233418)
- the compound inhibits the reaction [Estrogens results in increased expression of SFXN2 mRNA] (PMID 21233418)
- SGK3 results in decreased susceptibility to the compound (PMID 21233418)
- the compound inhibits the reaction [Estrogens results in decreased expression of SH3BP4 mRNA] (PMID 21233418)
- the compound inhibits the reaction [Estrogens results in decreased expression of SH3RF1 mRNA] (PMID 21233418)
- the compound inhibits the reaction [Estrogens results in decreased expression of SHROOM2 mRNA] (PMID 21233418)
- the compound inhibits the reaction [Estrogens results in increased expression of SIAH2 mRNA] (PMID 21233418)
- the compound inhibits the reaction [Estrogens results in increased expression of SLC22A5 mRNA] (PMID 21233418)
- the compound inhibits the reaction [Estrogens results in increased expression of SLC25A15 mRNA] (PMID 21233418)
- the compound inhibits the reaction [Estrogens results in increased expression of SLC25A28 mRNA] (PMID 21233418)
- the compound inhibits the reaction [Estrogens results in increased expression of SLC26A2 mRNA] (PMID 21233418)
- the compound inhibits the reaction [Cadmium results in increased expression of SLC2A2 mRNA] (PMID 39507056)
- the compound inhibits the reaction [Calcium results in increased expression of SLC2A2 mRNA] (PMID 39507056)
- the compound inhibits the reaction [Glucagon results in increased expression of SLC2A2 mRNA] (PMID 39507056)
- the compound inhibits the reaction [Estrogens results in increased expression of SLC3A2 mRNA] (PMID 21233418)
- the compound inhibits the reaction [Estrogens results in decreased expression of SLC9A1 mRNA] (PMID 21233418)
- the compound inhibits the reaction [Estrogens results in decreased expression of SLIT2 mRNA] (PMID 21233418)
- SMC3 gene affects the susceptibility to the compound (PMID 21482774)
- the compound inhibits the reaction [Estrogens results in decreased expression of SMPD1 mRNA] (PMID 21233418)
- the compound inhibits the reaction [Estrogens results in decreased expression of SMTN mRNA] (PMID 21233418)
- the compound inhibits the reaction [Estrogens results in increased expression of SNHG28 mRNA] (PMID 21233418)
- the compound inhibits the reaction [Estrogens results in increased expression of SNRPD1 mRNA] (PMID 21233418)
- [the compound co-treated with Cycloheximide] results in increased expression of SOCS1 mRNA (PMID 16849584)
- Estradiol inhibits the reaction [the compound results in increased expression of SOCS1 mRNA] (PMID 16849584)
- Fulvestrant inhibits the reaction [the compound results in increased expression of SOCS1 mRNA] (PMID 16849584)
- the compound inhibits the reaction [Estrogens results in decreased expression of SOX9 mRNA] (PMID 21233418)
- SPHK1 results in decreased susceptibility to the compound (PMID 21233418)
- the compound inhibits the reaction [Estrogens results in increased expression of SRM mRNA] (PMID 21233418)
- the compound inhibits the reaction [Estrogens results in increased expression of SRSF7 mRNA] (PMID 21233418)
- the compound inhibits the reaction [Estrogens results in decreased expression of ST8SIA2 mRNA] (PMID 21233418)
- the compound inhibits the reaction [Estrogens results in decreased expression of ST8SIA4 mRNA] (PMID 21233418)
- the compound inhibits the reaction [Estrogens results in increased expression of STC2 mRNA] (PMID 21233418)
- STKLD1 results in decreased susceptibility to the compound (PMID 21233418)
- the compound inhibits the reaction [Estrogens results in decreased expression of STOM mRNA] (PMID 21233418)
- the compound inhibits the reaction [Estrogens results in decreased expression of STRADA mRNA] (PMID 21233418)
- [SULT1A1 3' UTR SNP affects the activity of SULT1A1 protein] which affects the metabolism of the compound (PMID 30120701, 30120701)
- SULT1A1 gene polymorphism affects the sulfation of the compound (PMID 16517757)
- SULT1A1 protein affects the susceptibility to the compound (PMID 16517757)
- SULT1A1 protein results in increased metabolism of the compound (PMID 30120701)
- [SULT1A1 protein results in increased metabolism of Tamoxifen] which results in increased abundance of the compound (PMID 30120701)
- SULT1A1 protein results in increased sulfation of the compound (PMID 16517757)
- SULT1A1 protein results in increased susceptibility to the compound (PMID 16517757)
- the compound inhibits the reaction [Estrogens results in decreased expression of SYT1 mRNA] (PMID 21233418)
- the compound inhibits the reaction [Estrogens results in decreased expression of TACC1 mRNA] (PMID 21233418)
- the compound inhibits the reaction [Estrogens results in decreased expression of TACSTD2 mRNA] (PMID 21233418)
- the compound inhibits the reaction [Estrogens results in decreased expression of TATDN3 mRNA] (PMID 21233418)
- PD 173074 inhibits the reaction [the compound results in increased expression of TBX3 protein] (PMID 21098263)
- the compound inhibits the reaction [Estrogens results in decreased expression of TCEAL1 mRNA] (PMID 21233418)
- the compound inhibits the reaction [Estrogens results in increased expression of TFAP4 mRNA] (PMID 21233418)
- the compound inhibits the reaction [Arsenic Trioxide results in increased expression of TFF1 mRNA] (PMID 22558281)
- the compound inhibits the reaction [deoxynivalenol results in increased expression of TFF1 mRNA] (PMID 35588983)
- the compound inhibits the reaction [Estradiol results in increased expression of TFF1 mRNA] (PMID 19593637, 33769548)
- the compound inhibits the reaction [Estrogens results in increased expression of TFF1 mRNA] (PMID 21233418)
- methylselenic acid inhibits the reaction [the compound results in increased expression of TFF1 mRNA] (PMID 16093440)
- SU 6656 inhibits the reaction [the compound results in increased expression of TFF1 mRNA] (PMID 15528270)
- the compound inhibits the reaction [Estrogens results in increased expression of TFRC mRNA] (PMID 21233418)
- the compound inhibits the reaction [Estrogens results in decreased expression of TGFB3 mRNA] (PMID 21233418)
- the compound inhibits the reaction [Estrogens results in decreased expression of TIMM23 mRNA] (PMID 21233418)
- the compound inhibits the reaction [Estrogens results in increased expression of TIPIN mRNA] (PMID 21233418)
- the compound inhibits the reaction [Estrogens results in decreased expression of TM4SF1 mRNA] (PMID 21233418)
- the compound inhibits the reaction [Estrogens results in increased expression of TMED8 mRNA] (PMID 21233418)
- the compound inhibits the reaction [Estrogens results in decreased expression of TMEFF1 mRNA] (PMID 21233418)
- TMPRSS2 gene affects the susceptibility to the compound (PMID 21482774)
- the compound inhibits the reaction [Estrogens results in increased expression of TOMM40 mRNA] (PMID 21233418)
- the compound inhibits the reaction [Estrogens results in decreased expression of TP53INP1 mRNA] (PMID 21233418)
- TP53RK results in decreased susceptibility to the compound (PMID 21233418)
- the compound inhibits the reaction [Estrogens results in increased expression of TPBG mRNA] (PMID 21233418)
- the compound inhibits the reaction [Estrogens results in increased expression of TPD52L1 mRNA] (PMID 21233418)
- TPM4 gene affects the susceptibility to the compound (PMID 21482774)
- TRERF1 protein results in decreased susceptibility to the compound (PMID 18351453)
- TRIB1 results in decreased susceptibility to the compound (PMID 21233418)
- the compound inhibits the reaction [Estradiol results in increased expression of TRIM25 mRNA] (PMID 19148513)
- the compound inhibits the reaction [Estradiol results in increased expression of TRIM25 protein] (PMID 19148513)
- the compound inhibits the reaction [Estrogens results in increased expression of TRMT1 mRNA] (PMID 21233418)
- the compound inhibits the reaction [Estrogens results in decreased expression of TSC22D1 mRNA] (PMID 21233418)
- the compound inhibits the reaction [Estrogens results in increased expression of TSKU mRNA] (PMID 21233418)
- the compound inhibits the reaction [Estrogens results in increased expression of TSPYL5 mRNA] (PMID 21233418)
- the compound inhibits the reaction [Estrogens results in decreased expression of TWIST1 mRNA] (PMID 21233418)
- UBA3 gene affects the susceptibility to the compound (PMID 21482774)
- ULK4 results in decreased susceptibility to the compound (PMID 21233418)
- the compound inhibits the reaction [Estrogens results in increased expression of UMPS mRNA] (PMID 21233418)
- the compound inhibits the reaction [Estradiol results in increased expression of VEGFA mRNA] (PMID 19148513)
- the compound inhibits the reaction [Estradiol results in increased expression of VEGFA protein] (PMID 19148513)
- VRK3 results in decreased susceptibility to the compound (PMID 21233418)
- VSTM4 gene affects the susceptibility to the compound (PMID 21482774)
- the compound inhibits the reaction [Estrogens results in decreased expression of VTN mRNA] (PMID 21233418)
- the compound inhibits the reaction [Estrogens results in increased expression of WDR4 mRNA] (PMID 21233418)
- the compound inhibits the reaction [Estrogens results in increased expression of WFS1 mRNA] (PMID 21233418)
- the compound inhibits the reaction [Estrogens results in increased expression of WWC1 mRNA] (PMID 21233418)
- the compound inhibits the reaction [Estrogens results in increased expression of XBP1 mRNA] (PMID 21233418)
- the compound inhibits the reaction [Estrogens results in increased expression of YRDC mRNA] (PMID 21233418)
- the compound inhibits the reaction [Estrogens results in decreased expression of ZNF467 mRNA] (PMID 21233418)
- the compound inhibits the reaction [Estrogens results in increased expression of ZNF703 mRNA] (PMID 21233418)
- the compound inhibits the reaction [Estrogens results in decreased expression of ZNF704 mRNA] (PMID 21233418)
- the compound inhibits the reaction [Estrogens results in decreased expression of ZNF821 mRNA] (PMID 21233418)

Effects on cell and tissue processes:
- the compound results in increased apoptotic process, in Breast, Cell Line, Tumor (PMID 18377724, 8593782)
- the compound results in increased apoptotic process, in HT29 Cells (PMID 18377724)
- CSE1L protein promotes the reaction [the compound results in increased apoptotic process], in Breast, Cell Line, Tumor (PMID 18377724)
- CSE1L protein promotes the reaction [the compound results in increased apoptotic process], in HT29 Cells (PMID 18377724)
- [the compound binds to CNR2 protein] which affects cAMP metabolic process, in COS Cells, Intracellular Space (PMID 27936172)
- [[the compound binds to CNR2 protein] which affects cAMP metabolic process] which results in increased abundance of Cyclic AMP, in COS Cells, Intracellular Space (PMID 27936172)
- the compound inhibits the reaction [[[3-(2-hydroxy-4-(1,1-dimethylheptyl)phenyl)-4-(3-hydroxypropyl)cyclohexanol binds to CNR1 protein] which affects cAMP metabolic process] which results in decreased abundance of Cyclic AMP], in COS Cells, Intracellular Space (PMID 27936172)
- the compound inhibits the reaction [[[3-(2-hydroxy-4-(1,1-dimethylheptyl)phenyl)-4-(3-hydroxypropyl)cyclohexanol binds to CNR2 protein] which affects cAMP metabolic process] which results in decreased abundance of Cyclic AMP], in COS Cells, Intracellular Space (PMID 27936172)
- Pertussis Toxin inhibits the reaction [[[the compound binds to CNR2 protein] which affects cAMP metabolic process] which results in increased abundance of Cyclic AMP], in COS Cells, Intracellular Space (PMID 27936172)
- the compound results in decreased cell cycle, in Mammary Glands, Human, Cell Line, Tumor (PMID 18790785)
- [methylselenic acid co-treated with the compound] results in decreased cell cycle, in Mammary Glands, Human, Cell Line, Tumor (PMID 18790785)
- the compound results in increased cell death, in Schwann Cells, Cell Line, Tumor (PMID 21075781)
- the compound inhibits the reaction [Acetaminophen results in increased cell population proliferation], in Breast, Cell Line, Tumor (PMID 10079213)
- the compound inhibits the reaction [Estradiol results in increased cell population proliferation], in Endometrium, Cell Line, Tumor (PMID 10411295)
- the compound inhibits the reaction [Estradiol results in increased cell population proliferation], in MCF-7 Cells (PMID 24213142, 27581495)
- the compound results in decreased cell population proliferation, in Mammary Glands, Human, Cell Line (PMID 2683973)
- the compound results in decreased cell population proliferation, in Urinary Bladder, Urothelium, Cell Line, Tumor (PMID 16700038)
- the compound results in decreased cell population proliferation, in Mammary Glands, Human, Cell Line, Tumor (PMID 14652237, 2846159, 3458212)
- the compound results in decreased cell population proliferation, in Schwann Cells, Cell Line, Tumor (PMID 21075781)
- the compound results in decreased cell population proliferation, in MCF-7 Cells (PMID 21513275)
- the compound results in decreased cell population proliferation, in Breast, Cell Line, Tumor (PMID 21513275)
- the compound results in decreased cell population proliferation, in Ovary, Cell Line, Tumor (PMID 21513275)
- the compound results in decreased cell population proliferation, in Prostate, Cell Line, Tumor (PMID 21513275)
- the compound results in decreased cell population proliferation, in Urinary Bladder, Cell Line, Tumor (PMID 22965848)
- the compound results in increased cell population proliferation, in Mammary Glands, Human, Cell Line, Tumor (PMID 19016759, 8110496)
- the compound results in increased cell population proliferation, in MCF-7 Cells (PMID 27581495, 34890638)
- [Imatinib Mesylate co-treated with the compound] results in increased cell population proliferation, in MCF-7 Cells (PMID 34890638)
- Phenolsulfonphthalein promotes the reaction [the compound results in decreased cell population proliferation], in Mammary Glands, Human, Cell Line, Tumor (PMID 3458212)
- Sirolimus inhibits the reaction [the compound results in increased cell population proliferation], in Mammary Glands, Human, Cell Line, Tumor (PMID 19016759)
- the compound inhibits the reaction [Estradiol results in increased cellular metabolic process], in Ovary, Cell Line, Tumor (PMID 26879975)
- the compound results in decreased cellular metabolic process, in Urinary Bladder, Cell Line, Tumor (PMID 22965848)
- the compound results in decreased low-density lipoprotein particle clearance, in Macrophages, Cell Line (PMID 27358406)
- [the compound results in decreased low-density lipoprotein particle clearance] which results in decreased uptake of malondialdehyde-low density lipoprotein, human, in Macrophages, Cell Line (PMID 27358406)
- the compound inhibits the reaction [[Estradiol results in increased positive regulation of mitotic cell cycle] which results in increased mitotic S phase], in Bile Ducts, Intrahepatic, Cell Line, Tumor (PMID 29890199)
- the compound inhibits the reaction [[Glyphosate results in increased positive regulation of mitotic cell cycle] which results in increased mitotic S phase], in Bile Ducts, Intrahepatic, Cell Line, Tumor (PMID 29890199)
- the compound results in increased negative regulation of cell migration, in Mammary Glands, Human, Cell Line, Tumor (PMID 29180066)
- the compound results in increased negative regulation of cell population proliferation, in Mammary Glands, Human, Cell Line, Tumor (PMID 29180066)
- the compound results in increased negative regulation of cell population proliferation, in MCF-7 Cells (PMID 34213887)
- ATF3 protein promotes the reaction [the compound results in increased negative regulation of cell population proliferation], in MCF-7 Cells (PMID 34213887)
- the compound results in increased negative regulation of cellular response to drug, in MCF-7 Cells (PMID 34213887)
- [the compound results in increased negative regulation of cellular response to drug] which results in decreased susceptibility to the compound, in MCF-7 Cells (PMID 34213887)
- [[the compound results in increased negative regulation of cellular response to drug] which results in decreased susceptibility to the compound] promotes the reaction [ATF3 protein binds to ABCB1 enhancer], in MCF-7 Cells (PMID 34213887)
- [[the compound results in increased negative regulation of cellular response to drug] which results in decreased susceptibility to the compound] which results in increased expression of ABCB1 mRNA, in MCF-7 Cells (PMID 34213887)
- [[the compound results in increased negative regulation of cellular response to drug] which results in decreased susceptibility to the compound] which results in increased expression of ABCB1 protein, in MCF-7 Cells (PMID 34213887)
- [[the compound results in increased negative regulation of cellular response to drug] which results in decreased susceptibility to the compound] which results in increased expression of ATF3 5' UTR modified form, in MCF-7 Cells (PMID 34213887)
- [[[the compound results in increased negative regulation of cellular response to drug] which results in decreased susceptibility to the compound] which results in increased expression of ATF3 5' UTR modified form] which results in decreased abundance of N-methyladenosine, in MCF-7 Cells (PMID 34213887)
- [[the compound results in increased negative regulation of cellular response to drug] which results in decreased susceptibility to the compound] which results in increased expression of ATF3 mRNA, in MCF-7 Cells (PMID 34213887)
- [[the compound results in increased negative regulation of cellular response to drug] which results in decreased susceptibility to the compound] which results in increased expression of ATF3 protein, in MCF-7 Cells (PMID 34213887)
- [[the compound results in increased negative regulation of cellular response to drug] which results in decreased susceptibility to the compound] which results in increased positive regulation of cytoplasmic translational elongation, in MCF-7 Cells (PMID 34213887)
- [[[the compound results in increased negative regulation of cellular response to drug] which results in decreased susceptibility to the compound] which results in increased positive regulation of cytoplasmic translational elongation] which results in increased expression of ATF3 protein, in MCF-7 Cells (PMID 34213887)
- ATF3 protein promotes the reaction [[[the compound results in increased negative regulation of cellular response to drug] which results in decreased susceptibility to the compound] which results in increased expression of ABCB1 mRNA], in MCF-7 Cells (PMID 34213887)
- YTHDF2 protein inhibits the reaction [[[the compound results in increased negative regulation of cellular response to drug] which results in decreased susceptibility to the compound] which results in increased expression of ABCB1 protein], in MCF-7 Cells (PMID 34213887)
- YTHDF2 protein inhibits the reaction [[[the compound results in increased negative regulation of cellular response to drug] which results in decreased susceptibility to the compound] which results in increased expression of ATF3 protein], in MCF-7 Cells (PMID 34213887)
- YTHDF2 protein inhibits the reaction [[[[the compound results in increased negative regulation of cellular response to drug] which results in decreased susceptibility to the compound] which results in increased positive regulation of cytoplasmic translational elongation] which results in increased expression of ATF3 protein], in MCF-7 Cells (PMID 34213887)
- the compound inhibits the reaction [Estradiol results in increased positive regulation of cell population proliferation], in Bile Ducts, Intrahepatic, Cell Line, Tumor (PMID 29890199)
- the compound inhibits the reaction [Estradiol results in increased positive regulation of cell population proliferation], in MCF-7 Cells (PMID 33769548)
- the compound inhibits the reaction [Glyphosate results in increased positive regulation of cell population proliferation], in Bile Ducts, Intrahepatic, Cell Line, Tumor (PMID 29890199)
- the compound results in decreased positive regulation of cell population proliferation, in MCF-7 Cells (PMID 27159275)
- [Resveratrol co-treated with pterostilbene] promotes the reaction [the compound results in decreased positive regulation of cell population proliferation], in Mammary Glands, Human, Cell Line, Tumor (PMID 27159275)
- the compound inhibits the reaction [Estradiol results in increased positive regulation of intracellular estrogen receptor signaling pathway], in Ovary, Cell Line, Tumor (PMID 26139245)
- the compound inhibits the reaction [Estradiol results in increased positive regulation of intracellular estrogen receptor signaling pathway] (PMID 19368227)
- the compound inhibits the reaction [Estradiol results in increased positive regulation of mitotic cell cycle], in Bile Ducts, Intrahepatic, Cell Line, Tumor (PMID 29890199)
- the compound inhibits the reaction [Glyphosate results in increased positive regulation of mitotic cell cycle], in Bile Ducts, Intrahepatic, Cell Line, Tumor (PMID 29890199)
- the compound results in increased positive regulation of p38MAPK cascade, in Mammary Glands, Human, Cell Line, Tumor (PMID 29180066)
- the compound inhibits the reaction [Rosiglitazone results in increased positive regulation of protein import into nucleus], in Macrophages, Cell Line (PMID 27358406)
- the compound inhibits the reaction [[Rosiglitazone results in increased positive regulation of protein import into nucleus] which affects the localization of PPARG protein], in Macrophages, Cell Line (PMID 27358406)
- the compound inhibits the reaction [bisphenol A results in increased proline biosynthetic process], in MCF-7 Cells (PMID 27514991)
- the compound inhibits the reaction [Estradiol results in increased proline biosynthetic process], in MCF-7 Cells (PMID 27514991)

Compound: afimoxifene (MeSH C016601)
